Reaction: 1,2-Diacyl-sn-glycerol(16:0/20:5(5Z,8Z,11Z,14Z,17Z)) (MNXM1091517) + Phosphatidylethanolamine(14:0/18:3(6Z,9Z,12Z)) (MNXM1093841) = Triacylglycerol (16:0/20:5(5Z,8Z,11Z,14Z,17Z)/18:3(6Z,9Z,12Z)) (MNXM1094182) + 1-tetradecanoyl-sn-glycero-3-phosphoethanolamine (MNXM1369092)
Not balanced or not checked.
Compounds:
- 1,2-Diacyl-sn-glycerol(16:0/20:5(5Z,8Z,11Z,14Z,17Z)) (MNXM1091517; biggM:12dgr160205n3)
- Phosphatidylethanolamine(14:0/18:3(6Z,9Z,12Z)) (MNXM1093841; biggM:pe140183n6)
- Triacylglycerol (16:0/20:5(5Z,8Z,11Z,14Z,17Z)/18:3(6Z,9Z,12Z)) (MNXM1094182; biggM:tag160205n3183n6)
- 1-tetradecanoyl-sn-glycero-3-phosphoethanolamine (MNXM1369092; chebi:84299), C19H40NO7P, charge 0, SMILES CCCCCCCCCCCCCC(=O)OC[C@@H](O)COP(=O)([O-])OCC[NH3+]

The same reaction in each source database:
- BiGG: 1-Acyl-sn-glycero-3-phosphoethanolamine (n-C14:0) + Triacylglycerol (16:0/20:5(5Z,8Z,11Z,14Z,17Z)/18:3(6Z,9Z,12Z)) = 1,2-Diacyl-sn-glycerol(16:0/20:5(5Z,8Z,11Z,14Z,17Z)) + Phosphatidylethanolamine(14:0/18:3(6Z,9Z,12Z))

Names: Phospholipid: diacylglycerol acyltransferase (16:0/20:5(5Z,8Z,11Z,14Z,17Z)/18:3(6Z,9Z,12Z))

Source identifiers: BiGG PLDAGAT_PALM_EPA_GLNA_PE_9_c
MetaNetX MNXR161947
